Curated chemical-gene interactions, Comparative Toxicogenomics Database
Organism: Ovis aries

Interactions in context:
- the compound binds to and results in increased activity of CNR1 protein (PMID 21109016)
- [the compound binds to and results in increased activity of CNR1 protein] which results in decreased abundance of Progesterone (PMID 21109016)
- [the compound binds to and results in increased activity of CNR1 protein] which results in decreased expression of LHCGR mRNA (PMID 21109016)
- [the compound binds to and results in increased activity of CNR1 protein] which results in decreased expression of LHCGR protein (PMID 21109016)

Compound: methanandamide (MeSH C088155)
